Reaction: alkene,NADH:oxygen oxidoreductase (hydroxylating)
KEGG reaction R02823

## Equation
Alkene + Oxygen + NADH + H+ <=> Epoxide + NAD+ + H2O

## Compounds
  H2O (C00001, H2O)
  NAD+ (C00003, C21H28N7O14P2)
  NADH (C00004, C21H29N7O14P2)
  Oxygen (C00007, O2)
  H+ (C00080, H)
  Epoxide (C00722, C2H2OR2)
  Alkene (C01372, C2H2R2)

## Substrate-product pairs
  NAD+ / NADH (RC00001)
  Epoxide / Alkene (RC00789)

## Enzymes
  methane monooxygenase (soluble) (EC 1.14.13.25)
